sinapoyl-CoA:spermidine N-sinapoyltransferase
KEGG reaction R11199

Equation:
2 Sinapoyl-CoA + Spermidine <=> 2 CoA + N1,N8-Bis(sinapoyl)spermidine

Compounds:
CoA (C00010, C21H36N7O16P3S)
Spermidine (C00315, C7H19N3)
Sinapoyl-CoA (C00411, C32H46N7O20P3S)
N1,N8-Bis(sinapoyl)spermidine (C21170, C29H39N3O8)

Substrate-product pairs:
CoA / Sinapoyl-CoA (RC00004)
Spermidine / N1,N8-Bis(sinapoyl)spermidine (RC03386)

Enzymes:
spermidine disinapoyl transferase (EC 2.3.1.248)
